EC 1.1.1.412: 2-alkyl-3-oxoalkanoate reductase

Class: Oxidoreductases (EC 1.-.-.-) > Acting on the CH-OH group of donors (EC 1.1.-.-) > With NAD(+) or NADP(+) as acceptor (EC 1.1.1.-)
Reaction catalysed:
- a (2R,3S)-2-alkyl-3-hydroxyalkanoate + NADP(+) = an (R)-2-alkyl-3-oxoalkanoate + NADPH + H(+)
Rhea reactions: a (2R,3S)-2-alkyl-3-hydroxyalkanoate + NADP(+) = an (R)-2-alkyl-3-oxoalkanoate + NADPH + H(+) (RHEA:54796)
Comments:
- The enzyme, found in certain bacterial species, is part of a pathway for the production of olefins.

Swiss-Prot proteins (3 in 3 organisms):
- Shewanella oneidensis (strain ATCC 700550 / JCM 31522 / CIP 106686 / LMG 19005 / NCIMB 14063 / MR-1): oleD (Q8EG63)
- Stenotrophomonas maltophilia (strain K279a): oleD (B2FI29)
- Xanthomonas campestris pv. campestris (strain ATCC 33913 / DSM 3586 / NCPPB 528 / LMG 568 / P 25): oleD (Q8PDW5)
